Cytosol;Intermediate filaments
Organism: Homo sapiens
Source: HPA subcellular, main location

Members (16):
1. ARL11, BCAS4, DISC1, FAM131C, KRT2, KRT20, KRT24, KRT7, MOB3A, MOB3B, MOB3C, PFDN5, PGD, PLEC, PRKCE, WDR89